EC 3.4.21.1: chymotrypsin (BRENDA) (part 10 of 11)
Reaction: Preferential cleavage: Tyr-/-, Trp-/-, Phe-/-, Leu-/-

Storage:
- 0°C, stable for months; Gallus gallus [Ryan 1965b]
- 25°C, free enzyme in 80 mM Tris-HCl at pH 7.8, 22 days, complete loss of activity; Bos taurus [Hong 2007]
- 25°C, nanogel-immobilized enzyme, 36 days, about 10% loss of activity; Bos taurus [Hong 2007]
- 25°C, tetrabutylammonium bromide, 2 months, 30% loss of activity; Bos taurus [Spreti 2001]
- 4°C, enzyme form LCTa is very susceptible to autolysis, enzyme form LCTb is more stable but undergoes considerable breakdown if stored for more than 3-4 days; Lucilia cuprina [Casu 1994]
- 4°C, free enzyme in 80 mM Tris-HCl at pH 7.8, 36 days, 16.5% loss of activity; Bos taurus [Hong 2007]

Organic solvents:
- effect of cationic surfactants cetyltriphenylphosphonium bromide, cetyltributylphosphonium bromide and cetyltrimethylammonium bromide on the hydrolysis of 4-nitrophenyl benzoate catalyzed by alpha-chymotrypsin. The ester is hydrolyzed readily in all the surfactants with the highest activity shown in cetyltributylphosphonium bromide; Bos taurus [Verma 2011]
- hydrolysis of 4-nitrophenyl acetate catalysed by alpha-chymotrypsin in sodium 1,4-bis(2-ethylhexyl)sulfosuccinate/isooctane/buffer reverse micelles. The increase in alpha-chymotrypsin activity and stability is an optimum at [H2O]/[sodium 1,4-bis(2-ethylhexyl)sulfosuccinate] = 10, and [isooctane]/[sodium 1,4-bis(2-ethylhexyl)sulfosuccinate] = 5; Bos taurus [Verma 2013]
- interactions among cetyltriphenylphosphonium bromide with alpha-chymotrypsin in aqueous medium at pH 7.75. With increasing concentration of alpha-chymotrypsin, the critical micellar concentration value of cetyltriphenylphosphonium bromide increases indicating strong interaction between cetyltriphenylphosphonium bromide and enzyme. The fluorescence intensity of alpha-chymotrypsin decreases on increasing concentration of cetyltriphenylphosphonium bromide. In cetyltriphenylphosphonium bromide micelle media, emission bands of tryptophan residues of alpha-chymotrypsin are blue shifted from 337 to 342 nm at pH 7.75; Bos taurus [Verma 2015]
- kinetic evaluation of alpha-chymotrypsin activity in cetyltrimethylammonium bromide/ionic liquid mixed micelles and development of an automatic methodology, based on sequential injection analysis. cetyltrimethylammonium bromide/ionic liquids mixed micellar systems can induce alpha-chymotrypsin superactivity. CMC and average micellar size of cetyltrimethylammonium bromide/1-hexyl-3-methylimidazolium chloride, cetyltrimethylammonium bromide/1-butyl-3-methylimidazoliumchloride, cetyltrimethylammonium bromide/1-butyl-1-methylpyrrolidinium and cetyltrimethylammonium bromide/1-butyl-4-methylpyridinium chloride mixed micelles were evaluated by fluorescence and dynamic light scattering, respectively. The sequential injection analysis methodology is suitable for evaluation of alpha-chymotrypsin activity in mixed micelles as it proves to be robust and exhibits good repeatability in all the assay conditions; Bos taurus [Cunha 2014]
- supramolecular complexes of alpha-chymotrypsin with hydroxyl-containing alkyl ammonium gemini surfactants, i.e. alpha,omega-alkanedyl-bis(hydroxyethylmethylcetyl ammonium dibromides), with a polymethylene spacer of varying length. The interaction of the surfactants with alpha-chymotrypsin leads to changes of different intensity in the structural state of proteins. A correlation is found between the activity of alpha-chymotrypsin and the length of the spacer moiety. The enzyme activity correlates with the change in the substrate concentration in the aqueous phase of the surfactant micellar solution; Bos taurus [Valiullina 2014]
- acetonitrile (approx. 50% loss of activity after 20 min at 25°C in 70% acetonitrile, complete loss of activity after 20 min at 25°C in 75% acetonitrile, approx. 40% loss of activity after 20 min at 25°C in 95% acetonitrile); Bos taurus [Simon 2001]
- dimethyl sulfoxide (study on the influence of different water-dimethyl sulfoxide mixtures encapsulated in 1,4-bis-2-ethylhexylsulfosuccinate/n-heptane reverse micelles on the enzymatic hydrolysis of N-benzoyl-L-tyrosine p-nitroanilide by alpha-chymotrypsin. The enzyme dissolved in a 20% molar ratio of the dimethyl sulfoxide-water mixture does not present enzymatic activity. There is preferential solvation of the 1,4-bis-2-ethylhexylsulfosuccinate reverse micelle interface by water molecules. The kinetic parameters are determined at fixed ratio ([water] + [dimethyl sulfoxide])/[1,4-bis-2-ethylhexylsulfosuccinate] = 20 at different dimethyl sulfoxide-water compositions. Michaelis-Menten mechanism is valid for alpha-chymotrypsin in all the reverse micelle systems studied and the reaction takes place at the reverse micelle interface. The enzyme encapsulated by the reverse micelles shows catalytic effects with similar kcat/KM values at any dimethyl sulfoxide composition investigated); Bos taurus [Moyano 2013]
- dioxane (approx. 50% loss of activity after 20 min at 25°C in 20% 1,4-dioxane, complete loss of activity after 20 min at 25°C in 60% 1,4-dioxane, approx. 80% loss of activity after 20 min at 25°C in 95% 1,4-dioxane); Bos taurus [Simon 2001]
- Ethanol (almost complete loss of activity after 10 min in 60% ethanol, no decrease in activity in the presence of 1.2 M CaCl2); Bos taurus [Kotorman 2003]
- Ethanol (approx. 50% loss of activity after 20 min at 25°C in 20% ethanol, complete loss of activity after 20 min at 25°C in 40% ethanol, approx. 60% loss of activity after 20 min at 25°C in 95% ethanol); Bos taurus [Simon 2001]
- Ethanol (approx. 50% loss of activity after 5 min at 25°C in 60% ethanol, almost complete loss of activity after 10 min, approx. 50% loss of activity after 10 min at 25°C in 50% ethanol, approx. 50% loss of activity after 15 min at 25°C in 40% ethanol, approx. 30% loss of activity after 40 min at 25°C in 30% ethanol, no loss of activity after 120 min at 25°C in 60% ethanol in the presence of 100 mg/ml polyethylene glycol 2000, approx. 50% loss of activity after 120 min at 25°C in 60% ethanol in the presence of 1.4 M D-fructose, 1.24 M D-sorbitol, 700 mM saccharose, or 12.5% glycerol); Bos taurus [Simon 2002]
- Ethanol (approx. 60% loss of activity after 20 min in 40% ethanol, complete loss of activity after 20 min in 60% ethanol, 70% loss of activity after 60 min in 60% ethanol in the presence of polyethylene glycol 6000, 12000 or 20000); Bos taurus [Simon 2004]
- Ethanol (at 50% ethanol alpha-chymotrypsin has an ordinary beta-sheet structure, at 70% or 90% ethanol the structure changes to a native-like, i.e. alpha and beta type, structure); Bos taurus [Sato 2000]
- tert-Butanol (precipitation of alpha-chymotrypsin in the simultaneous presence of ammonium sulfate and tert-butanol, i.e. three phase partitioning, results in preparations which show self aggregation of the enzyme molecules. The aggregates have irregular shapes and have about 3fold higher catalytic activity than the native enzyme. The aggregates do not differ in lambdamax of fluorescence emission, which is around 340 nm. All the aggregates show higher fluorescence emission intensity. Far-UV and near-UV circular dichroism also show no significant structural changes as compared to the native molecule. HPLC gel filtration gives 14 nm as the diameter for all preparations. Results indicate that hydrophobic interactions were the driving force behind this aggregation); Bos taurus [Rather 2012]

Crystal structure:
- alpha-chymotrypsin/eglin c complex at 2.6 A resolution; Bos taurus [Bolognesi 1990]
- alpha-chymotrypsin:Kunitz-inhibitor complex; Bos taurus [Capasso 1997]
- chymotrypsin complexed to the inhibitors domain of Alzheimer's amyloid beta-protein precursor, APPI, and basic pancreatic trypsin inhibitor, engineering of inhibitors with altered specificities; Bos taurus [Scheidig 1997]
- crystals are grown from 52% ammonium sulfate as precipitant containing 10 mg/ml of gamma-chymotrypsin, 100 mM sodium-cacodylate, pH 7.0 and 2.5% dioxane using the hanging-drop vapor diffusion method, crystals of gamma-chymotrypsin complexed with 7-hydroxycoumarin diffract to 1.8 A; Bos taurus [Ghani 2001]
- crystals of chymotrypsin complexed with the inhibitor Leu-Phe-p-fluorophenylmethylamide; Bos taurus [Komada 2002]
- hanging drop vapor diffusion, diffraction-quality crystals are grown from droplets containing an equal mixture of inhibited protein and precipitant, i.e. 100 mM PIPES, 1.6 M ammonium sulfate, pH 6.5, crystals diffract to 1.7 A; Solenopsis invicta [Botos 2000]
- hanging drop vapour diffusion method; Bos taurus [Singh 2005]
- hanging drop vapour diffusion method in 10 mM sodium cacodylate pH 6.0, 0.75% saturated cetyltrimethylammonium bromide, 45% saturated ammonium sulfate, and 1 M NaI solution; Bos taurus [Moulin 2007]
- hanging drop vapour diffusion method with 0.1 M HEPES pH 7.0 as precipitant solution containing 30% PEG6000; Rattus norvegicus [Jelinek 2008]
- hanging drop vapour diffusion method with 25% PEG 8000, 0.2 M ammonium sulfate, 15% glycerol; Cellulomonas bogoriensis [Shaw 2007]
- hanging-drop method; Bos taurus [Czapinska 2004]
- in complex with the black-eyed pea trypsin/chymotrypsin inhibitor, by hanging drop vapour diffusion method with 0.1 M HEPES pH 7.5, 10% (w/v) polyethylene glycol 6000, and 5% (v/v) 2-methyl-2,4-pentanediol as precipitant; Bos taurus [Esteves 2007]
- time-of-flight neutron diffraction data collected from gamma-chymotrypsin to 2.0 A resolution. The catalytic histidine is doubly deuterated. The serine and aspartate that make up the remainder of the catalytic triad do not show density corresponding to the presence of deuterium. There is also deuteration of backbone NH at terminal positions of beta-sheets; Bos taurus [Lazar 2011]

Cloning:
- enzyme form LCTb; Lucilia cuprina [Casu 1994]
- expressed in Escherichia coli; Diabrotica virgifera [Walters 2008]
- expressed in Escherichia coli BL21 (DE3) pLysS cells; Rattus norvegicus [Miao 2008]
- expressed in Pichia pastoris; Bos taurus [Telang 2009]
- expression in Escherichia coli; Musca domestica [Tamaki 2012]
- expression of cDNA in Pichia pastoris; Metarhizium anisopliae [Screen 2000]

Purification:
- 4 insect chymotrypsins from 3 different insect orders (Dictyoptera, Coleoptera, and two Lepidoptera) are isolated using affinity chromatography; Tenebrio molitor [Lopes 2009a]
- affinity chromatography; Struthio camelus [Zelazko 2008]
- ammonium sulfate fractionation, Sephadex G-75 gel filtration, and DEAE-Sepharose column chromatography; Sardinops sagax [Castillo-Yanez 2006]
- anion exchange column, cation exchange column, affinity F2; Camelus dromedarius [Al-Ajlan 2000]
- chymotrypsin A and B, to homogeneity by ammonium sulfate fractionation and gel filtration; Carassius auratus [Yang 2009]
- chymotrypsin I and II, by ionic exchange chromatography; Sardinops caeruleus [Castillo-Yanez 2009]
- gel filtration; Bos taurus [Singh 2005]
- gel filtration and ion exchange chromatography; Silurus glanis [Ulitina 2005]
- purification from an activated homogenate of bovine pancreas by adsorption onto nonsoluble alginate beads. Under all the experimental conditions, the enzyme has a positive net electrical charge, whereas alginate is negatively charged. After performing steps of washing and desorption, chymotrypsin is purified 9times with an enzyme recovery of 62%. The method allows purification with suitable values from a raw sample like pancreas homogenate without a previous clarification step; Bos taurus [Spelzini 2011]
- recombinant CHY1; Metarhizium anisopliae [Screen 2000]
- SB-TI-Sepharose column chromatography; Rattus norvegicus [Miao 2008]
- SBTI-Sepharose column chromatography and HiPrep Sephacryl-100 column gel filtration; Rattus norvegicus [Jelinek 2008]
- use of Sepharose-immobilized denatured alpha-chymotrypsin for purification; Sus scrofa, Bos taurus [Carrea 1983]

Application:
- potential application value of the two chymotrypsins A and B where low processing temperature and higher enzymatic activity is needed; Carassius auratus [Yang 2009]
- agriculture (chymotrypsin and potentially other serine proteases could be attractive candidates for the development of biocatalyst for the control of residual pesticides in the environment and on agricultural products); Bos taurus [Yang 2008]
- biotechnology (dependence of activity on pH and temperature makes chymotrypsin II a biotechnological alternative for food processing when low temperatures are needed like in fish ripening, fish sauce production, fish protein hydrolysate production and other emerging processes. This enzyme together with other proteases from sardine viscera may aid in the enzymatic treatment of stick-water, in which a reduction in viscosity is required for further processing of effluent); Sardinops caeruleus [Castillo-Yanez 2009]
- drug development (G-quadruplex-scaffold-based receptors are effective inhibitors of ChT by protein-surface recognition. This may provide a general strategy to generate synthetic combinatorial libraries of receptors to target different classes of proteins); synthetic construct [Cai 2009]
- drug development (design of a new class of boron peptides as inhibitors of the chymotrypsin-like activity of the 20S proteasome based around the structure of Belactosin C, proteasome inhibitors with therapeutic utility); Homo sapiens [Nakamura 2009]
- drug development (enediyne-amino acid conjugates as potent inhibitors of alpha-chymotrypsin); Bos taurus [Dutta 2009]
- drug development (winged bean chymotrypsin-trypsin inhibitor is a dual inhibitor of both chymotrypsin and trypsin and a promising candidate to study for its insecticidal properties against Helicoverpa armigera and other insect pests); Bos taurus [Roy 2009]
- industry (the enzyme is successfully immobilized on a non-leaching material surface to provide a new material able to inhibit biofilm colonization. The multiple-target nature of the protease activity allows the new material to be used with a broad-spectrum activity against polymicrobial infections, including drug-resistant strains); Escherichia coli [Catto 2018]
- industry (the enzyme possesses potential applications in the food, leather and silk industries where acidic or slightly alkaline conditions are needed); Dosidicus gigas [Marquez-Rios 2016]
- medicine (pancreatitis treatment); Homo sapiens [Nemoda 2006]
- medicine (the enzyme is successfully immobilized on a non-leaching material surface to provide a new material able to inhibit biofilm colonization. The multiple-target nature of the protease activity allows the new material to be used with a broad-spectrum activity against polymicrobial infections, including drug-resistant strains); Escherichia coli [Catto 2018]
- medicine (treatment of gastroenterological diseases); Silurus glanis [Ulitina 2005]
- synthesis (construction of three different molecular weight multimodal temperature-responsive chymotrypsin-poly(sulfobetaine methacrylamide)-block-poly(N-isopropylacrylamide) protein-polymer conjugates that respond structurally to both low and high temperature. In the block copolymer grown from the surface of the enzyme, upper critical solution temperature phase transition is dependent on the chain length of the polymers in the conjugates, whereas lower critical solution temperature phase transition is independent of molecular weight. Each protein conjugate shows temperature dependent changes in substrate affinity and productivity when assayed from 0 to 40°C. The conjugates show higher stability to harsh conditions, including temperature, low pH, and protease degradation. The modified enzyme is active for over 8 h in the presence of a stomach protease at pH 1.0); Bos taurus [Cummings 2014]
- synthesis (enzymes are often used in organic solvents for catalyzing organic synthesis. Two enzyme preparations, EPRP (enzyme precipitated and rinsed with n-propanol) and PCMC (protein coated microcrystals) show much higher activities than lyophilized powders in such systems. Both preparations involve precipitation by an organic solvent); Bos taurus [Solanki 2008]
- synthesis (reaction catalyzer in apolar organic solvents); Homo sapiens [Castillo 2006]
- synthesis (use of immobilized bovine alpha-chymotrypsin in a biotransformation process applying an aqueous micellar two-phase system for separation and recycling of the enzyme immobilisates. The thermoresponsive surfactant, Eumulgin ES, has no influence on the activity up to a concentration of 10%, while surfactants Tween 20, Triton X 114, Triton X 100 lead to an activity reduction. For Triton X-114, the activity rises to its previous value after washing or a buffer exchange influence. Optimization of the aqueous micellar two-phase system composition via a Design of Experiments approach allows for reuse of the immobilisates for hemoglobin digestion over eleven cycles in an Eumulgin ES aqueous micellar two-phase system); Bos taurus [Paulus 2014]

Names used:
- 4CHA; Bos taurus [Matrai 2004]
- Alcalase; Bos taurus [Tardioli 2005]
- alpha chymotrypsin; Bos taurus [Al-Ajlan 2000]
- alpha-Chy; Bos taurus [Asgharzadeh 2019]
- alpha-chymotrypsin; Sus scrofa, Bos taurus, Rattus norvegicus, Diabrotica virgifera, synthetic construct, Homo sapiens, Escherichia coli [Poerio 2003, Fernandez 2002, Kolodziej 2002, Celej 2004, Hengge 2004, Singh 2005, Abuin 2005, Thompson 2006, Matrai 2004, Walters 2008, Spink 2007a, Moulin 2007, Rezaei-Ghaleh 2008, You 2006, Rezaei-Ghaleh 2007, Chicon 2006, Spink 2007b, Tubio 2007, Abuin 2007, Hong 2007, Spreti 2008, Banerjee 2008a, Wysocka 2008, Legowska 2009, Rezaei-Ghaleh 2009]

References:
[Ryan 1965b] Ryan, C.A.; Clary, J.J.; Tomimatsu, Y. Chicken chymotrypsin and turkey trypsin. Part II: Physical and enzymatic properties (1965), Arch. Biochem. Biophys., 110, 175-183.
[Bolognesi 1990] Bolognesi, M.; Pugliese, L.; Gatti, G.; Frigerio, F.; Coda, A.; Antolini, L.; Schnebli, H.P.; Menegatti, E.; Amiconi, G.; Ascenzi, P. X-ray crystal structute of the bovine alpha-chymotrypsin/eglin c complex at 2.6 A resolution (1990), J. Mol. Recognit., 3, 163-168.
[Capasso 1997] Capasso, C.; Rizzi, M.; Menegatti, E.; Ascenzi, P.; Bolognesi, M. Crystal structure of the bovine alpha-chymotrypsin:Kunitz inhibitor complex. An example of multiple protein:protein recognition sites (1997), J. Mol. Recognit., 10, 26-35.
[Scheidig 1997] Scheidig, A.J.; Hynes, T.R.; Pelletier, L.A.; Wells, J.A.; Kossiakoff, A.A. Crystal structures of bovine chymotrypsin and trypsin complexed to the inhibitors domain of Alzheimer's amyloid beta-protein precursor (APPI) and basic pancreatic trypsin inhibitor (BPTI): engineering of inhibitors with altered specificities (1997), Protein Sci., 6, 1806-1824.
[Casu 1994] Casu, R.E.; Pearson, R.D.; Jarmey, J.M.; Cadogan, L.C.; Riding, G.A.; Tellam, R.L. Excretory/secretory chymotrypsin from Lucilia cuprina: purification, enzymatic specificity and amino acid sequence deduced from mRNA (1994), Insect Mol. Biol., 3, 201-211.
[Carrea 1983] Carrea, G.; Pasta, P.; Antonini, E. Purification of chymotrypsin by subunit exchange chromatography on the denatured protein (1983), Biotechnol. Bioeng., 25, 1331-1339.
[Simon 2001] Simon, L.M.; Kotorman, M.; Garab, G.; Laczko, I. Structure and activity of alpha-chymotrypsin and trypsin in aqueous organic media (2001), Biochem. Biophys. Res. Commun., 280, 1367-1371.
[Simon 2002] Simon, L.M.; Kotorman, M.; Garab, G.; Laczko, I. Effects of polyhydroxy compounds on the structure and activity of alpha-chymotrypsin (2002), Biochem. Biophys. Res. Commun., 293, 416-420.
[Kotorman 2003] Kotorman, M.; Laczko, I.; Szabo, A.; Simon, L.M. Effects of Ca2+ on catalytic activity and conformation of trypsin and alpha-chymotrypsin in aqueous ethanol (2003), Biochem. Biophys. Res. Commun., 304, 18-21.
[Simon 2004] Simon, L.M.; Kotorman, M.; Szabo, A.; Garab, G.; Laczko, I. Effects of polyethylene glycol on stability of alpha-chymotrypsin in aqueous ethanol solvent (2004), Biochem. Biophys. Res. Commun., 317, 610-613.
[Poerio 2003] Poerio, E.; Di Gennaro, S.; Di Maro, A.; Farisei, F.; Ferranti, P.; Parente, A. Primary structure and reactive site of a novel wheat proteinase inhibitor of subtilisin and chymotrypsin (2003), Biol. Chem., 384, 295-304.
[Sato 2000] Sato, M.; Sasaki, T.; Kobayashi, M.; Kise, H. Time-dependent structure and activity changes of alpha-chymotrypsin in water/alcohol mixed solvents (2000), Biosci. Biotechnol. Biochem., 64, 2552-2558.
[Fernandez 2002] Fernandez, M.; Villalonga Mde, L.; Fragoso, A.; Cao, R.; Villalonga, R. Stabilization of alpha-chymotrypsin by modification with beta-cyclodextrin derivatives (2002), Biotechnol. Appl. Biochem., 36, 235-239.
[Spreti 2001] Spreti, N.; Di Profio, P.; Marte, L.; Bufali, S.; Brinchi, L.; Savelli, G. Activation and stabilization of alpha-chymotrypsin by cationic additives (2001), Eur. J. Biochem., 268, 6491-6497.
[Screen 2000] Screen, S.E.; St.Leger, R.J. Cloning, expression, and substrate specificity of a fungal chymotrypsin. Evidence for lateral gene transfer from an actinomycete bacterium (2000), J. Biol. Chem., 275, 6689-6694.
[Kolodziej 2002] Kolodziej, S.J.; Wagenknecht, T.; Strickland, D.K.; Stoops, J.K. The three-dimensional structure of the human alpha 2-macroglobulin dimer reveals its structural organization in the tetrameric native and chymotrypsin alpha 2-macroglobulin complexes (2002), J. Biol. Chem., 277, 28031-28037.
[Botos 2000] Botos, I.; Meyer, E.; Nguyen, M.; Swanson, S.M.; Koomen, J.M.; Russell, D.H.; Meyer, E.F. The structure of an insect chymotrypsin (2000), J. Mol. Biol., 298, 895-901.
[Ghani 2001] Ghani, U.; Ng, K.K.; Atta ur, R.; Choudhary, M.I.; Ullah, N.; James, M.N. Crystal structure of gamma-chymotrypsin in complex with 7-hydroxycoumarin (2001), J. Mol. Biol., 314, 519-525.
[Al-Ajlan 2000] Al-Ajlan, A.; Bailey, G.S. Purification and characterization of cationic chymotrypsin from the pancreas of the Arabian camel (Camelus dromedarius) (2000), Mol. Cell. Biochem., 203, 73-78.
[Komada 2002] Komada, A.; Yamauchi, Y.; Ikesue, K.; Fujita, T.; Nose, T.; Sakaguchi, K.; Shimohigashi, Y. Characteristic intra- and intermolecular interactions of dipeptide-chymotrypsin complex as specific structural essentials for enzyme inhibition (2002), Pept. Sci., 38, 179-182.
[Ulitina 2005] Ulitina, N.N.; Khablyuk, V.V.; Proskuryakov, M.T. Purification and properties of serine proteinases from European catfish Silurus glanis L. pancreas (2005), Appl. Biochem. Microbiol., 41, 139-144.
[Celej 2004] Celej, M.S.; Dandrea, M.G.; Campana, P.T.; Fidelio, G.D.; Bianconi, M.L. Superactivity and conformational changes on alpha-chymotrypsin upon interfacial binding to cationic micelles (2004), Biochem. J., 378, 1059-1066.
[Hengge 2004] Hengge, A.C.; Stein, R.L. Role of protein conformational mobility in enzyme catalysis: acylation of alpha-chymotrypsin by specific peptide substrates (2004), Biochemistry, 43, 742-747.
[Castillo 2006] Castillo, B.; Mendez, J.; Al-Azzam, W.; Barletta, G.; Griebenow, K. On the relationship between the activity and structure of PEG-alpha-chymotrypsin conjugates in organic solvents (2006), Biotechnol. Bioeng., 94, 565-574.
[Tardioli 2005] Tardioli, P.W.; Sousa, R.J.; Giordano, R.C.; Giordano, R.L. Kinetic model of the hydrolysis of polypeptides catalyzed by alcalase immobilized on 10% glyoxyl-agarose (2005), Enzyme Microb. Technol., 36, 555-564.
[Singh 2005] Singh, N.; Jabeen, T.; Sharma, S.; Roy, I.; Gupta, M.N.; Bilgrami, S.; Somvanshi, R.K.; Dey, S.; Perbandt, M.; Betzel, C.; Srinivasan, A.; Singh, T.P. Detection of native peptides as potent inhibitors of enzymes. Crystal structure of the complex formed between treated bovine alpha-chymotrypsin and an autocatalytically produced fragment, IIe-Val-Asn-Gly-Glu-Glu-Ala-Val-Pro-Gly-Ser-Trp-Pro-Trp, at 2.2 angstroms resolution (2005), FEBS J., 272, 562-572.
[Nemoda 2006] Nemoda, Z.; Sahin-Toth, M. Chymotrypsin C (caldecrin) stimulates autoactivation of human cationic trypsinogen (2006), J. Biol. Chem., 281, 11879-11886.
[Abuin 2005] Abuin, E.; Lissi, E.; Duarte, R. Kinetics of N-glutaryl-L-phenylalanine p-nitroanilide hydrolysis catalyzed by alpha-chymotrypsin in aqueous solutions of dodecyltrimethylammonium bromide (2005), J. Colloid Interface Sci., 283, 539-543.
[Czapinska 2004] Czapinska, H.; Helland, R.; Smalas, A.O.; Otlewski, J. Crystal structures of five bovine chymotrypsin complexes with P1 BPTI variants (2004), J. Mol. Biol., 344, 1005-1020.
[Thompson 2006] Thompson, S.; Fawcett, M.C.; Pulman, L.B.; Self, C.H. A simple procedure for the photoregulation of chymotrypsin activity (2006), Photochem. Photobiol. Sci., 5, 326-330.
[Matrai 2004] Matrai, J.; Verheyden, G.; Krueger, P.; Engelborghs, Y. Simulation of the activation of alpha-chymotrypsin: analysis of the pathway and role of the propeptide (2004), Protein Sci., 13, 3139-3150.
[Esteves 2007] Esteves, G.F.; Teles, R.C.; Cavalcante, N.S.; Neves, D.; Ventura, M.M.; Barbosa, J.A.; de Freitas, S.M. Crystallization, data collection and processing of the chymotrypsin-BTCI-trypsin ternary complex (2007), Acta Crystallogr. Sect. F, 63, 1087-1090.
[Shaw 2007] Shaw, A.; Saldajeno, M.L.; Kolkman, M.A.; Jones, B.E.; Bott, R. Structure determination and analysis of a bacterial chymotrypsin from Cellulomonas bogoriensis (2007), Acta Crystallogr. Sect. F, F63, 266-269.
[Walters 2008] Walters, F.S.; Stacy, C.M.; Lee, M.K.; Palekar, N.; Chen, J.S. An engineered chymotrypsin/cathepsin G site in domain I renders Bacillus thuringiensis Cry3A active against Western corn rootworm larvae (2008), Appl. Environ. Microbiol., 74, 367-374.
[Spink 2007a] Spink, E.; Hewage, C.; Malthouse, J.P. Determination of the structure of tetrahedral transition state analogues bound at the active site of chymotrypsin using 18O and 2H isotope shifts in the 13C NMR spectra of glyoxal inhibitors (2007), Biochemistry, 46, 12868-12874.
[Moulin 2007] Moulin, A.; Bell, J.H.; Pratt, R.F.; Ringe, D. Inhibition of chymotrypsin by a complex of ortho-vanadate and benzohydroxamic acid: structure of the inert complex and its mechanistic interpretation (2007), Biochemistry, 46, 5982-5990.
[Rezaei-Ghaleh 2008] Rezaei-Ghaleh, N.; Ramshini, H.; Ebrahim-Habibi, A.; Moosavi-Movahedi, A.A.; Nemat-Gorgani, M. Thermal aggregation of alpha-chymotrypsin: role of hydrophobic and electrostatic interactions (2008), Biophys. Chem., 132, 23-32.
[You 2006] You, C.; Arvizo, R.R.; Rotello, V.M. Regulation of alpha-chymotrypsin activity on the surface of substrate-functionalized gold nanoparticles (2006), Chem. Commun. (Camb. ), 2006, 2905-2907.
[Castillo-Yanez 2006] Castillo-Yanez, F.J.; Pacheco-Aguilar, R.; Garcia-Carreno, F.L.; de los Angeles Navarrete-Del Toro, M.; Lopez, M.F. Purification and biochemical characterization of chymotrypsin from the viscera of Monterey sardine (Sardinops sagax caeruleus) (2006), Food Chem., 99, 252-259.
[Rezaei-Ghaleh 2007] Rezaei-Ghaleh, N.; Ebrahim-Habibi, A.; Moosavi-Movahedi, A.A.; Nemat-Gorgani, M. Effect of polyamines on the structure, thermal stability and 2,2,2-trifluoroethanol-induced aggregation of alpha-chymotrypsin (2007), Int. J. Biol. Macromol., 41, 597-604.
[Chicon 2006] Chicon, R.; Lopez-Fandino, R.; Quiros, A.; Belloque, J. Changes in chymotrypsin hydrolysis of beta-lactoglobulin A induced by high hydrostatic pressure (2006), J. Agric. Food Chem., 54, 2333-2341.
[Spink 2007b] Spink, E.; Cosgrove, S.; Rogers, L.; Hewage, C.; Malthouse, J.P. 13C and 1H NMR studies of ionizations and hydrogen bonding in chymotrypsin-glyoxal inhibitor complexes (2007), J. Biol. Chem., 282, 7852-7861.
[Miao 2008] Miao, Q.; Sun, Y.; Wei, T.; Zhao, X.; Zhao, K.; Yan, L.; Zhang, X.; Shu, H.; Yang, F. Chymotrypsin B cached in rat liver lysosomes and involved in apoptotic regulation through a mitochondrial pathway (2008), J. Biol. Chem., 283, 8218-8228.
[Tubio 2007] Tubio, G.; Nerli, B.; Pico, G. Partitioning features of bovine trypsin and alpha-chymotrypsin in polyethyleneglycol-sodium citrate aqueous two-phase systems (2007), J. Chromatogr. B, 852, 244-249.
[Abuin 2007] Abuin, E.; Lissi, E.; Calderon, C. Kinetics of N-glutaryl-L-phenylalanine p-nitroanilide hydrolysis catalyzed by alpha-chymotrypsin in aqueous solutions of alkyltrimethylammonium bromides (2007), J. Colloid Interface Sci., 308, 573-576.
[Hong 2007] Hong, J.; Xu, D.; Gong, P.; Sun, H.; Dong, L.; Yao, S. Covalent binding of alpha-chymotrypsin on the magnetic nanogels covered by amino groups (2007), J. Mol. Catal. B, 45, 84-90.
[Spreti 2008] Spreti, N.; Mancini, M.V.; Germani, R.; Di Profio, P.; Savelli, G. Substrate effect on alpha-chymotrypsin activity in aqueous solutions of "big-head" ammonium salts (2008), J. Mol. Catal. B, 50, 1-6.
[Banerjee 2008a] Banerjee, D.; Srivastava, S.K.; Pal, S.K. Spectroscopic studies on ligand-enzyme interactions: complexation of alpha-chymotrypsin with 4,6-diamidino-2-phenylindole (DAPI) (2008), J. Phys. Chem. B, 112, 1828-1833.
[Jelinek 2008] Jelinek, B.; Katona, G.; Fodor, K.; Venekei, I.; Graf, L. The crystal structure of a trypsin-like mutant chymotrypsin: the role of position 226 in the activity and specificity of S189D chymotrypsin (2008), Protein J., 27, 79-87.
[Wysocka 2008] Wysocka, M.; Lesner, A.; Legowska, A.; Ja?kiewicz, A.; Miecznikowska, H.; Rolka, K. Designing of substrates and inhibitors of bovine alpha-chymotrypsin with synthetic phenylalanine analogues in position P(1) (2008), Protein Pept. Lett., 15, 260-264.
[Lopes 2009a] Lopes, A.R.; Sato, P.M.; Terra, W.R. Insect chymotrypsins: chloromethyl ketone inactivation and substrate specificity relative to possible coevolutional adaptation of insects and plants (2009), Arch. Insect Biochem. Physiol., 70, 188-203.
[Legowska 2009] Legowska, A.; Debowski, D.; Lesner, A.; Wysocka, M.; Rolka, K. Introduction of non-natural amino acid residues into the substrate-specific P(1) position of trypsin inhibitor SFTI-1 yields potent chymotrypsin and cathepsin G inhibitors (2009), Bioorg. Med. Chem., 17, 3302-3307.
[Rezaei-Ghaleh 2009] Rezaei-Ghaleh, N.; Zweckstetter, M.; Morshedi, D.; Ebrahim-Habibi, A.; Nemat-Gorgani, M. Amyloidogenic potential of alpha-chymotrypsin in different conformational states (2009), Biopolymers, 91, 28-36.
[Solanki 2008] Solanki, K.; Gupta, M.N. Optimising biocatalyst design for obtaining high transesterification activity by alpha-chymotrypsin in non-aqueous media (2008), Chem. Cent. J., 2, 2.
[Zelazko 2008] Zelazko, M.; Chrzanowska, J.; Polanowski, A. Pancreatic proteolytic enzymes of ostrich purified on immobilized protein inhibitors. Characterization of a new form of chymotrypsin (Chtr1) (2008), Comp. Biochem. Physiol. B, 151, 102-109.
[Telang 2009] Telang, M.A.; Giri, A.P.; Pyati, P.S.; Gupta, V.S.; Tegeder, M.; Franceschi, V.R. Winged bean chymotrypsin inhibitors retard growth of Helicoverpa armigera (2009), Gene, 431, 80-85.
[Yang 2008] Yang, Q.; Sun, L.; Zhang, D.; Qian, J.; Sun, Y.; Ma, L.; Sun, J.; Hu, X.; Tan, W.; Wang, W.; Zhu, C. Partial characterization of deltamethrin metabolism catalyzed by chymotrypsin (2008), Toxicol. In Vitro, 22, 1528-1533.
[Nakamura 2009] Nakamura, H.; Watanabe, M.; Ban, H.S.; Nabeyama, W.; Asai, A. Synthesis and biological evaluation of boron peptide analogues of Belactosin C as proteasome inhibitors (2009), Bioorg. Med. Chem. Lett., 19, 3220-3224.
[Dutta 2009] Dutta, S.; Basak, A.; Dasgupta, S. Design and synthesis of enediyne-peptide conjugates and their inhibiting activity against chymotrypsin (2009), Bioorg. Med. Chem., 17, 3900-3908.
[Roy 2009] Roy, S.; Dutta, S.K. Genomic and cDNA cloning, expression, purification, and characterization of chymotrypsin-trypsin inhibitor from winged bean seeds (2009), Biosci. Biotechnol. Biochem., 73, 2671-2676.
[Cai 2009] Cai, J.; Rosenzweig, B.; Hamilton, A. Inhibition of chymotrypsin by a self-assembled DNA quadruplex functionalized with cyclic peptide binding fragments (2009), Chemistry, 15, 328-332.
[Castillo-Yanez 2009] Castillo-Yanez, F.; Pacheco-Aguilar, R.; Lugo-Sanchez, M.; Garcia-Sanchez, G.; Quintero-Reyes, I. Biochemical characterization of an isoform of chymotrypsin from the viscera of Monterey sardine (Sardinops sagax caerulea), and comparison with bovine chymotrypsin (2009), Food Chem., 112, 634-639.
[Yang 2009] Yang, F.; Su, W.; Lu, B.; Wu, T.; Sun, L.; Hara, K.; Cao, M. Purification and characterization of chymotrypsins from the hepatopancreas of crucian carp (Carassius auratus) (2009), Food Chem., 116, 860-866.
[Lazar 2011] Lazar, L.M.; Fisher, S.Z.; Moulin, A.G.; Kovalevsky, A.; Novak, W.R.; Langan, P.; Petsko, G.A.; Ringe, D. Time-of-flight neutron diffraction study of bovine gamma-chymotrypsin at the Protein Crystallography Station (2011), Acta Crystallogr. Sect. F, 67, 587-590.
[Cummings 2014] Cummings, C.; Murata, H.; Koepsel, R.; Russell, A.J. Dramatically increased pH and temperature stability of chymotrypsin using dual block polymer-based protein engineering (2014), Biomacromolecules, 15, 763-771.
[Verma 2015] Verma, S.; Ghosh, K.; Verma, R.; Xiang, W.; Li, N.; Zhao, X. Surface, conformational and catalytic activity approach of alpha-chymotrypsin and trypsin in micellar media (2015), Colloids Surf. A Physicochem. Eng. Asp., 470, 188-193.
[Cunha 2014] Cunha, E.; Passos, M.L.; Pinto, P.C.; Saraiva, M.L. Improved activity of alpha-chymotrypsin in mixed micelles of cetyltrimethylammonium bromide (CTAB) and ionic liquids: a kinetic study resorting to sequential injection analysis (2014), Colloids Surf. B Biointerfaces, 118, 172-178.
[Tamaki 2012] Tamaki, F.K.; Padilha, M.H.; Pimentel, A.C.; Ribeiro, A.F.; Terra, W.R. Properties and secretory mechanism of Musca domestica digestive chymotrypsin and its relation with Drosophila melanogaster homologs (2012), Insect Biochem. Mol. Biol., 42, 482-490.
[Verma 2013] Verma, S.; Ghosh, K. Activity, stability and kinetic parameters for alpha-chymotrypsin catalysed reactions in AOT/isooctane reverse micelles with nonionic and zwitterionic mixed surfactants (2013), J. Chem. Sci., 125, 875-882.
[Paulus 2014] Paulus, A.; Morhardt, C.; Lehle, N.; Franzreb, M. Recovery of chymotrypsin using magnetic particles and aqueous micellar two-phase systems: Influence of non-ionic surfactants on enzyme activity (2014), J. Mol. Catal. B, 110, 165-170.
[Valiullina 2014] Valiullina, Y.; Ermakova, E.; Faizullin, D.; Mirgorodskaya, A.; Zuev, Y. Structure and properties of complexes of α-chymotrypsin with hydroxyl-containing gemini dicationic surfactants with a spacer moiety of varying length (2014), J. Struct. Chem., 55, 1556-1564.
[Verma 2011] Verma, S.; Ghosh, K. Effect of cationic surfactants on the enzymatic activity of alpha-chymotrypsin (2011), Kinet. Catal., 52, 6-10.
[Moyano 2013] Moyano, F.; Setien, E.; Silber, J.J.; Correa, N.M. Enzymatic hydrolysis of N-benzoyl-L-tyrosine p-nitroanilide by ?-chymotrypsin in DMSO-water/AOT/n-heptane reverse micelles. A unique interfacial effect on the enzymatic activity (2013), Langmuir, 29, 8245-8254.
[Rather 2012] Rather, G.M.; Mukherjee, J.; Halling, P.J.; Gupta, M.N. Activation of alpha chymotrypsin by three phase partitioning is accompanied by aggregation (2012), PLoS ONE, 7, e49241.
[Spelzini 2011] Spelzini, D.; Farruggia, B.; Pico, G. Purification of chymotrypsin from pancreas homogenate by adsorption onto non-soluble alginate beads (2011), Process Biochem., 46, 801-805.
[Marquez-Rios 2016] Marquez-Rios, E.; Cota-Arriola, O.; Villalba-Villalba, A.G.; Ezquerra-Brauer, J.M.; Ocano-Higuera, V.M.; Lopez-Corona, B.E.; Torres-Arreola, W. Chymotrypsin isolation from jumbo squid (Dosidicus gigas) hepatopancreas Partial characterization and effect on muscle collagen (2016), Food Sci. Biotechnol., 25, 1011-1016 .
[Asgharzadeh 2019] Asgharzadeh, S.; Shareghi, B.; Farhadian, S. Experimental and theoretical investigations on the interaction of L-methionine molecules with alpha-chymotrypsin in the aqueous solution using various methods (2019), Int. J. Biol. Macromol., 131, 548-556 .
[Catto 2018] Catto, C.; Secundo, F.; James, G.; Villa, F.; Cappitelli, F. alpha-Chymotrypsin Immobilized on a low-density polyethylene surface successfully weakens Escherichia coli biofilm formation (2018), Int. J. Mol. Sci., 19, 4003 .